PCDH17 (protocadherin 17)
Signalling relations curated in SPIKE. Organism: Homo sapiens.

Interacts with: UBQLN4 (IP) [PMID 16713569]